Relations between molecules in a Homo sapiens pathway from INOH.
Pathway Commons derived these pairs by rule from the database's reactions. Any PMIDs belong to those reactions, and may not test the pair. Where INOH names a whole class, such as kinases, every member is listed, tested or not.

Each of dTDP, dTTP is consumed under control of NME1, NME2, NME3, NME4, NME5, NME6, NME7.
dTDP is used to produce dTTP.
dTTP is used to produce ATP, dTDP.
Each of NME1, NME2, NME3, NME4, NME5, NME6, NME7 controls production of dTDP, dTTP.
ADP reacts with dTTP.

Genes (7): NME1, NME2, NME3, NME4, NME5, NME6, NME7
Small molecules (4): ADP; ATP; dTDP; dTTP

Pathway: ATP + dTDP = ADP + dTTP ( Pyrimidine Nucleotides and Nucleosides metabolism )